EC 1.14.13.231: tetracycline 11a-monooxygenase

Class: Oxidoreductases (EC 1.-.-.-) > Acting on paired donors, with incorporation or reduction of molecular oxygen. The oxygen incorporated need not be derived from O2 (EC 1.14.-.-) > With NADH or NADPH as one donor, and incorporation of one atom of oxygen (EC 1.14.13.-)
Reaction catalysed:
- tetracycline + NADPH + O2 + H(+) = 11a-hydroxytetracycline + NADP(+) + H2O
Rhea reactions: tetracycline + NADPH + O2 + H(+) = 11a-hydroxytetracycline + NADP(+) + H2O (RHEA:50004)
Comments:
- This bacterial enzyme confers resistance to all clinically relevant tetracyclines when expressed under aerobic conditions.
- The hydroxylated products are very unstable and lead to intramolecular cyclization and non-enzymic breakdown to undefined products.
Cofactors recorded on its proteins: FAD (4)

Swiss-Prot proteins (4 in 4 organisms):
- Bacteroides fragilis: tetX (Q01911)
- Bacteroides thetaiotaomicron: tetX2 (Q93L51)
- Mycobacteroides abscessus (strain ATCC 19977 / DSM 44196 / CCUG 20993 / CIP 104536 / JCM 13569 / NCTC 13031 / TMC 1543 / L948) (Mycobacterium abscessus): tetX (B1MM05)
- Sphingobacterium sp. (strain PM2-P1-29): tet(X) (Q06DK7)
